LRRC2-AS1 (Homo sapiens): relations recorded in Comparative Toxicogenomics Database
This database curates links between chemicals and genes. Its gene-to-gene pairs are inferred by rule, often only because both genes are linked to the same chemical, so the cited papers may not show a direct effect.

LRRC2-AS1 is affected by CGP 52608 [PMID 28238834]; benzo[a]pyrene [PMID 32234424]; cobalt dichloride [PMID 20105288].
LRRC2-AS1 is in a complex with RORA.